Reaction: Phosphate + Kojibiose <-> D-Glucose + beta-D-Glucose 1-phosphate (SABIO-RK)

Escherichia coli: kojibiose phosphorylase (EC 2.4.1.230), ycjT (P77154). Source: Discovery of a Kojibiose Phosphorylase in Escherichia coli K-12 (PMID 29684280).
  Phosphate + Kojibiose => D-Glucose + beta-D-Glucose 1-phosphate; rate law Michaelis-Menten; recombinant; 30 °C; concentration(unknown compound) 5e-07 M, concentration(Phosphate) 0.005 M, Km(Kojibiose) 0.00105 ± 3e-05 M, concentration(Kojibiose) 0 to 0.015 M, kcat/Km(Kojibiose) 1100 ± 100 M^-1 s^-1, kcat 1.1 ± 0.1 s^-1
  D-Glucose + beta-D-Glucose 1-phosphate => Kojibiose + Phosphate; rate law Michaelis-Menten; recombinant; 30 °C; concentration(unknown compound) 1e-06 M, kcat 0.8 ± 0.1 s^-1, kcat/Km(D-Glucose) 260 ± 10 M^-1 s^-1, Km(D-Glucose) 0.0017 ± 0.0002 M, concentration(beta-D-Glucose 1-phosphate) 0.008 M
  Kojibiose + Phosphate => D-Glucose + beta-D-Glucose 1-phosphate; rate law Michaelis-Menten; recombinant; 30 °C; concentration(Phosphate) 0 to 0.025 M, kcat 0.8 ± 0.1 s^-1, kcat/Km(Kojibiose) 270 ± 30 M^-1 s^-1, concentration(Kojibiose) 0.005 M, concentration(unknown compound) 5e-07 M, Km(Kojibiose) 0.003 ± 0.0002 M